MNXR182528: RXN-7697.e

Reaction: malonyl-CoA + Long-Chain-234-Saturated-acyl-CoAs = CO2 + CoA + a long-chain 3-oxoacyl-CoA
Not balanced or not checked.
EC numbers: 2.3.1.-

The same reaction in each source database:
- ModelSEED rxn38428 (RXN-7697.e): Malonyl-CoA + Long-Chain-234-Saturated-acyl-CoAs = CoA + CO2 + Long-Chain-oxoacyl-CoAs
